2-Hydroxy-2-hydropyrone-4,6-dicarboxylate <=> 4-Carboxy-2-hydroxymuconate semialdehyde
KEGG reaction R04489

## Equation
2-Hydroxy-2-hydropyrone-4,6-dicarboxylate <=> 4-Carboxy-2-hydroxymuconate semialdehyde

## Compounds
- 4-Carboxy-2-hydroxymuconate semialdehyde (C04484, C7H6O6)
- 2-Hydroxy-2-hydropyrone-4,6-dicarboxylate (C05375, C7H6O6)

## Substrate-product pairs
- 4-Carboxy-2-hydroxymuconate semialdehyde / 2-Hydroxy-2-hydropyrone-4,6-dicarboxylate (RC02887)

## Pathways
- Benzoate degradation (map00362)
- Aminobenzoate degradation (map00627)
- Metabolic pathways (map01100)
- Microbial metabolism in diverse environments (map01120)

## Comment
- tautomeric equilibrium
